(3S,2'S)-4-Ketomyxol 2'-alpha-L-fucoside
KEGG compound C15942

## Properties
* Formula: C46H64O8
* Exact mass: 744.4601
* Mol weight: 744.99

## Reactions
* (3R,2'S)-Myxol 2'-alpha-L-fucoside + 2 Reduced acceptor + 2 Oxygen <=> (3S,2'S)-4-Ketomyxol 2'-alpha-L-fucoside + 2 Acceptor + 3 H2O (R07557, EC 1.14.99.64)

## Pathways
* Carotenoid biosynthesis (map00906)
* Biosynthesis of secondary metabolites (map01110)

## Classification
* Lipids > PR  Prenol lipids > PR01 Isoprenoids > PR0107 C40 isoprenoids (tetraterpenes)

## Cross-references
* PubChem: 47205258
* ChEBI: 80195
* LIPIDMAPS: LMPR01070583
* J-GLOBAL: J2.797.059A
